Organism: Oceanobacillus iheyensis HTE831
Source: RegPrecise 3
Regulator type: Transcription factor
Regulation mode: repressor
Size: 13 genes in 4 operons
Method: comparative genomics reconstruction; positions are relative to the first gene's start codon

Regulated operons:
Operon cysH-cysJ-yvgQ-ylnD-sirB-sirC-yjjA-sat-OB1660-cysC
  Site: CAATTCACATTGTATTACTATGAATTA at -98 (score 5.4)
  cysH (OB1652): Phosphoadenylyl-sulfate reductase (EC 1.8.4.8)
  cysJ (OB1653): Sulfite reductase [NADPH] flavoprotein alpha-component (EC 1.8.1.2)
  yvgQ (OB1654): Sulfite reductase [NADPH] hemoprotein beta-component (EC 1.8.1.2)
  ylnD (OB1655): Uroporphyrinogen-III methyltransferase (EC 2.1.1.107)
  sirB (OB1656): Sirohydrochlorin ferrochelatase (EC 4.99.1.4)
  sirC (OB1657): Siroheme synthase / Precorrin-2 oxidase (EC 1.3.1.76)
  yjjA (OB1658): Uroporphyrinogen-III synthase (EC 4.2.1.75)
  sat (OB1659): Sulfate adenylyltransferase, dissimilatory-type (EC 2.7.7.4)
  OB1660: Sodium/sulfate symporter
  cysC (OB1661): Adenylylsulfate kinase (EC 2.7.1.25)
Operon ydbM
  Site: TTATACCTATTGACTTACTAGGCATTA at -45 (score 5.5)
  ydbM (OB0293): Acyl-CoA dehydrogenase, short-chain specific (EC 1.3.99.2)
Operon yhcL
  Site: TAATTCGTAGTAAATTAATTGGAATTA at -56 (score 6.2)
  yhcL (OB2714): Sodium-cystine symporter
Operon cysK
  Site: TAAATCTTATAAAAATACTTGGAATTA at -41 (score 6)
  cysK (OB0084): Cysteine synthase (EC 2.5.1.47)

Regulon: CymR regulon
Biological process: Cysteine metabolism
Effector: O-acetyl-L-serine; CysK, cysteine synthetase
Regulator family: Rrf2
Regulator locus tag: OB2016
Regulog: CymR - Bacillales
